Ligand: Efemp2
Organism: Mus musculus
Protein name: EGF-containing fibulin-like extracellular matrix protein 2

Receptors in cell-cell communication lists:
Aqp1 (Aquaporin-1): listed by Baccin 2020, Cain 2020, LIANA mouse consensus, OmniPath ligrecextra, Skelly 2018; secreted ligand; curators' verdict: incorrect; PMID 16713569, 16189514
Plscr4 (Phospholipid scramblase 4): listed by Baccin 2020, Cain 2020, LIANA mouse consensus, OmniPath ligrecextra, Skelly 2018; secreted ligand; curators' verdict: incorrect; PMID 16713569, 16189514
Catsper1 (Cation channel sperm-associated protein 1): listed by Baccin 2020, Cain 2020, OmniPath ligrecextra, Skelly 2018; secreted ligand; curators' verdict: not expressed; PMID 16713569, 16189514
Lingo1 (Leucine-rich repeat and immunoglobulin-like domain-containing nogo receptor-interacting protein 1): listed by Baccin 2020, Cain 2020, OmniPath ligrecextra, Skelly 2018; secreted ligand; curators' verdict: not expressed; PMID 16713569, 16189514